# Calprotectin heterotetramer

Organism: Homo sapiens
Source: CORUM
Cell line: in vitro
Purification: x-ray crystallography
Reference: PMID 17553524

Subunits (2):
- S100A8 (S100 calcium binding protein A8): Protein S100-A8
- S100A9 (S100 calcium binding protein A9): Protein S100-A9

Synonyms: (S100A8/S100A9)2 heterotetramer
Functions: calcium ion binding; inflammatory response; innate immune response
Disease: Increased serum levels of calprotectin are observed in rheumatoid arthritis, various autoimmune diseases, cystic fibrosis, chronical bronchitis, acute allograft rejection, gut inflammation as well as inflammatory dermatoses and abscesses.
